Rer1 (MGI:MGI:1915080)
Organism: Mus musculus
Type: Gene Ontology causal activity model

Annotated activities:
- Rer1 has acetylcholine receptor binding; input Chrna1 [physical interaction: PMID 20956802]
- Rer1 acts causally upstream of or within positive regulation of protein localization to plasma membrane [mutant phenotype: PMID 21187406]
- Rer1 acts causally upstream of or within neuromuscular junction development [mutant phenotype: PMID 21187406]
- Rer1 acts causally upstream of or within skeletal muscle acetylcholine-gated channel clustering [mutant phenotype: PMID 21187406]
Other statements:
- Rer1 (located in cell surface) [direct assay: PMID 21187406]
- Rer1 (located in endoplasmic reticulum-Golgi intermediate compartment) [direct assay: PMID 21187406]